Reaction: UDP-alpha-D-glucuronate (MNXM1104890) + H(+) (MNXM1) = UDP-alpha-D-xylose (MNXM1363954) + CO2 (MNXM13)
Mass and charge balanced.
Compounds:
- UDP-alpha-D-glucuronate (MNXM1104890; chebi:58052), C15H19N2O18P2, charge -3, SMILES O=C1C=CN([C@@H]2O[C@H](COP(=O)([O-])OP(=O)([O-])O[C@H]3O[C@H](C(=O)[O-])[C@@H](O)[C@H](O)[C@H]3O)[C@@H](O)[C@H]2O)C(=O)N1
- H(+) (MNXM1; mnx:PROTON), H, charge 1, SMILES [H+]
- UDP-alpha-D-xylose (MNXM1363954; chebi:57632), C14H20N2O16P2, charge -2, SMILES O=C1C=CN([C@@H]2O[C@H](COP(=O)([O-])OP(=O)([O-])O[C@H]3OC[C@@H](O)[C@H](O)[C@H]3O)[C@@H](O)[C@H]2O)C(=O)N1
- CO2 (MNXM13; chebi:16526), CO2, charge 0, SMILES O=C=O

The same reaction in each source database:
- BiGG: CO2 CO2 + UDP-D-xylose = H+ + UDP-D-glucuronate
- KEGG: UDP-glucuronate <=> UDP-D-xylose + CO2
- MetaCyc: UDP-alpha-D-glucuronate + H+ => UDP-alpha-D-xylose + CO2
- Rhea: UDP-alpha-D-glucuronate + H(+) = UDP-alpha-D-xylose + CO2
- SABIO-RK: UDPglucuronate = CO2 + UDP-D-xylose
- ModelSEED: H+ + UDPglucuronate = CO2 + UDP-xylose
- VMH: h + UDP-D-glucuronate => Carbon dioxide + UDP-alpha-D-xylose(2-)

Names: UDP-D-Glucuronate Carboxy-Lyase (UDP-D-Xylose-Forming); UDP-D-glucuronate decarboxylase; UDP-D-glucuronate decarboxylase, Golgi apparatus; UDP-D-glucuronate carboxy-lyase (UDP-D-xylose-forming); R01384; UDP-D-glucuronate carboxy-lyase; UDP-glucuronate decarboxylase; uridine-diphosphoglucuronate decarboxylase; UDP-GLUCURONATE-DECARBOXYLASE-RXN.e; UDP-GLUCURONATE-DECARBOXYLASE-RXN.g; rxn1593_v; rxn1593_x
EC numbers: 4.1.1; 4.1.1.35 (UDP-glucuronate decarboxylase)
Source identifiers: BiGG HMR_4124, BiGG UDPGLDC, BiGG UDPGLDCg, KEGG R01384, MetaCyc UDP-GLUCURONATE-DECARBOXYLASE-RXN, Rhea 23916, SABIO-RK 9400, ModelSEED rxn01007, ModelSEED rxn27409, ModelSEED rxn27410, ModelSEED rxn32977, ModelSEED rxn32978, VMH HMR_4124, VMH UDPGLDC, VMH UDPGLDCg
MetaNetX MNXR189894
